MNXR164173: fenbendazole monooxygenase (4'-hydroxylating)

Reaction: 4'-hydroxyfenbendazole (MNXM1100480) + an oxidized flavin (MNXM729100) + H2O (WATER) = fenbendazole (MNXM1100803) + a reduced flavin (MNXM728238) + O2 (MNXM735438)
Not balanced or not checked.
Compounds:
- 4'-hydroxyfenbendazole (MNXM1100480; chebi:140184), C15H13N3O3S, charge 0, SMILES COC(=O)NC1=NC2=C(C=CC(SC3=CC=C(O)C=C3)=C2)N1
- an oxidized flavin (MNXM729100; chebi:60531), C12H8N4O2*, charge -1, SMILES [*]N1C2=CC(C)=C(C)C=C2N=C2C(=O)[N-]C(=O)N=C21
- H2O (WATER; mnx:WATER), H2O, charge 0, SMILES [H]O[H]
- fenbendazole (MNXM1100803; chebi:77092), C15H13N3O2S, charge 0, SMILES COC(=O)NC1=NC2=C(C=CC(SC3=CC=CC=C3)=C2)N1
- a reduced flavin (MNXM728238; chebi:62787), C12H11N4O2*, charge 0, SMILES [*]N1C2=CC(C)=C(C)C=C2NC2=C1NC(=O)NC2=O
- O2 (MNXM735438; chebi:15379), O2, charge 0, SMILES O=O
EC numbers: 1.14.14.75 (fenbendazole monooxygenase (4'-hydroxylating))

The same reaction in each source database:
- MetaCyc RXN-19053: fenbendazole + dioxygen + a reduced [NADPH-hemoprotein reductase] => 4'-hydroxyfenbendazole + H2O + an oxidized [NADPH-hemoprotein reductase]
